PCDH7 (protocadherin 7)
Signalling relations curated in SPIKE. Organism: Homo sapiens.

- Upstream: ATM regulates (effect not stated) PCDH7 by phosphorylation [Matsuoka 2007, PMID 17525332] [Olsen 2010, PMID 20068231]
- Upstream: PRKDC regulates (effect not stated) PCDH7 by phosphorylation [Olsen 2010, PMID 20068231]
- Upstream: ATR regulates (effect not stated) PCDH7 by phosphorylation [Olsen 2010, PMID 20068231]